Ruthenium
Rattus norvegicus, Comparative Toxicogenomics Database, MeSH D012428

Ruthenium results in decreased activity of protein:
- Ckb, Ckm (PMID 17109965)

Ruthenium results in increased activity of protein:
- Ckb (PMID 17109965)

Interactions in context:
- [Ruthenium binds to Phloretin] inhibits the reaction [9,10-Dimethyl-1,2-benzanthracene results in decreased expression of BAX protein] (PMID 34896434)
- [Ruthenium binds to Phloretin] inhibits the reaction [9,10-Dimethyl-1,2-benzanthracene results in increased expression of BCL2 protein] (PMID 34896434)
- [Ruthenium binds to Phloretin] inhibits the reaction [9,10-Dimethyl-1,2-benzanthracene results in decreased expression of CAT protein] (PMID 34896434)
- [Ruthenium binds to Phloretin] inhibits the reaction [9,10-Dimethyl-1,2-benzanthracene results in increased expression of MKI67 protein] (PMID 34896434)
- [Ruthenium binds to Phloretin] inhibits the reaction [9,10-Dimethyl-1,2-benzanthracene results in increased expression of MMP9 protein] (PMID 34896434)
- [Ruthenium binds to Phloretin] inhibits the reaction [9,10-Dimethyl-1,2-benzanthracene results in decreased expression of TP53 protein] (PMID 34896434)

Effects on cell and tissue processes:
- [Ruthenium binds to Phloretin] inhibits the reaction [9,10-Dimethyl-1,2-benzanthracene results in decreased apoptotic process], in Breast (PMID 34896434)
- [Ruthenium binds to Phloretin] inhibits the reaction [[9,10-Dimethyl-1,2-benzanthracene affects glutathione metabolic process] which results in decreased abundance of Glutathione], in Breast (PMID 34896434)
